Regulated entity: ITGB5
Type: protein
Organism: Homo sapiens
Identifier: P18084
Protein name: Integrin beta-5

Curated causal relations that act on it:
Kindlin (protein family: FERMT3, FERMT2, FERMT1) up-regulates the activity of ITGB5 by binding.
  Evidence (PMID 29544897; Homo sapiens): Kindlins bind with β-integrin cytoplasmic tails and execute broad biological functions including directed cell migration, proliferation, differentiation and survival.

TLN1 (Talin-1) up-regulates the activity of ITGB5 by binding.
  Evidence (PMID 19118207; Mus musculus, blood platelet): Over the past 10 years, the binding of talin to the cytoplasmic tail of integrin-β subunits has been established to have a key role in integrin activation. Binding of the phosphotyrosinebinding (PTB)-domain-like subdomain of the protein 4.1, ezrin, radixin, moesin (FERM) domain of talin to the conserved WxxxNP(I/L)Y motif of the β-integrin tail permits additional weaker interactions between talin and the membrane-proximal region of the tail that trigger integrin activation, probably through the disruption of inhibitory interactions between α- and β-subunit cytoplasmic tails.

PAK4 (Serine/threonine-protein kinase PAK 4) up-regulates ITGB5 by phosphorylation at Ser762 (AKFQSERsRARYEMA), Ser759 (REFAKFQsERSRARY).
  Evidence (PMID 20507994; Homo sapiens): Pak4 specifically phosphorylated the integrin beta5 subunit at ser-759 and ser-762 within the beta5-sers-motif. Point mutation of these two serine residues abolished the pak4-induced cell migration, indicating a functional role for these phosphorylations in migration.

DOK1 (Docking protein 1) down-regulates the activity of ITGB5 by binding.
  Evidence (PMID 19118207; Homo sapiens): Integrins also bind to many PTBdomain-containing proteins (Calderwood et al., 2003) – including Dok1 and integrincytoplasmic-domain-associated protein 1 (ICAP1) – and these can compete with talin for binding to integrin and so can impair activation

ITGB1BP1 (Integrin beta-1-binding protein 1) down-regulates the activity of ITGB5 by binding.
  Evidence (PMID 19118207; Homo sapiens): Integrins also bind to many PTBdomain-containing proteins (Calderwood et al., 2003) – including Dok1 and integrincytoplasmic-domain-associated protein 1 (ICAP1) – and these can compete with talin for binding to integrin and so can impair activation